Target: SH3GL3
Organism: Homo sapiens
Identifier: Q99963
Protein name: Endophilin-A3

Regulation collected from pathway and interaction resources:
1. DYDC1 (DPY30 domain-containing protein 1) activates SH3GL3 [SIGNOR; PMID 19545932]
2. Binding partners, no direction known: ARHGDIA [HPRD, SPIKE; PMID 16169070, 16713569]; ATXN2 [HINT, HPRD, IntAct, Lit-BM-17, SPIKE; PMID 16115810, 18602463, 16713569]; C11orf68 [HPRD, SPIKE; PMID 16169070, 17145710]; CALCOCO1 [HPRD, SPIKE; PMID 16169070, 16713569]; CD101 [HPRD, SPIKE; PMID 16169070, 16713569]; CRIP1 [HPRD, SPIKE; PMID 16169070, 16713569]; DNM1 [CancerCellMap, Cui2007, HPRD, LMPID, NetPath, SPIKE, Wang; PMID 12477732, 9238017, 15834155, 16713569]; DPPA4 [HPRD, SPIKE; PMID 16169070, 16713569]; DPYSL4 [HPRD, SPIKE; PMID 16169070, 16713569]; EGFL6 [HPRD, SPIKE; PMID 16169070, 16713569]; EGFR [HINT, Lit-BM-17, Wang; PMID 24658140, 25402006]; EMD [HPRD, SPIKE; PMID 16169070, 16713569]; GABBR2 [HPRD, SPIKE; PMID 16169070, 16713569]; HTT [DOMINO, HINT, HPRD, IntAct, Lit-BM-17, SPIKE; PMID 16115810, 17161366, 9809064, 15383276, 16713569]; NDUFB9 [HPRD, SPIKE; PMID 16169070, 16713569]; PDCD6IP [HPRD, SPIKE; PMID 12034747, 16713569]; QTRT1 [HPRD, SPIKE; PMID 16169070, 16713569]; RAPH1 [HINT, IntAct, Lit-BM-17; PMID 24076656, 25517094]; RER1 [HPRD, SPIKE; PMID 16169070, 16713569]; RPL35A [HPRD, Lit-BM-17, SPIKE; PMID 16169070, 21900206, 16713569]; SH3GL1 [HINT, HPRD, IntAct, Lit-BM-17, SPIKE; PMID 16115810, 33961781, 35271311, 16169070, 21900206, 26186194, 16713569]; SH3GL2 [HINT, HPRD, IntAct, Lit-BM-17, SPIKE; PMID 16115810, 33961781, 21900206, 26186194, 17145710]; SH3GL3 [HINT, HPRD, IntAct, Lit-BM-17; PMID 16115810, 21900206]; SH3KBP1 [DOMINO, HINT, HPRD, IntAct, Lit-BM-17, SPIKE; PMID 11894096, 21900206, 16713569]; SNRPN [HPRD, SPIKE; PMID 16169070, 16713569]; SNX24 [HPRD, SPIKE; PMID 16169070, 16713569]; SYNJ1 [HPRD, LMPID, SPIKE; PMID 10764144, 9238017, 10542231, 9341169, 16713569]; TERF1 [HPRD, SPIKE; PMID 16169070, 16713569]; TLE5 [HPRD, SPIKE; PMID 16169070, 16713569]; TOE1 [HPRD, SPIKE; PMID 16169070, 16713569]
3. Binding partners, no direction known: VIM [HPRD, SPIKE; PMID 15383276, 16713569]; WASL [CancerCellMap, Cui2007, HPRD, NetPath, SPIKE, Wang; PMID 12477732]; WDR33 [HPRD, SPIKE; PMID 16169070, 16713569]

Intercellular roles and location: intracellular
NetPath pathways: Epidermal growth factor receptor (EGFR)